PFKFB1 (6-phosphofructo-2-kinase/fructose-2,6-biphosphatase 1)
Signalling relations curated in SPIKE. Organism: Homo sapiens.

- Member of: PFKFB* (family)
- Upstream: PKA catalytic subunit [cytosol] activates (+) PFKFB1 by phosphorylation. Activated PKA (protein kinase A) phosphorylates serine 36 of the bifunctional 6-Phosphofructo-2-kinase /Fructose-2,6-bisphosphatase (PF2K-Pase) enzyme. This phosphorylation inhibits the enzyme's phosphofructokinase (PFK-2) activity while activating its phosphatase activity. As a result, cytosolic levels of Fructose-2,6-bisphosphate (F-2,6-P2) are reduced. F-2,6-P2 in turn is a key positive regulator of the committed step of  glycolysis, so the net effect of this phosphorylation event is a reduced rate of glycolysis.Generated from reactome catalysis cAMP_dependent_protein_kinase_activity_of_PKA_catalytic_subunit__cytosol_1 and reaction Phosphorylation of PF2K-Pase by PKA catalytic subunit [Furuya, E 1982, PMID 6281764]
- Upstream: AR activates (+) PFKFB1 by transcription regulation [Massie 2007, PMID 17721441]
- Interacts with: MAPK3 (Y2H) [PMID 18624398]; GCK (Y2H) [PMID 17145710]; PFKFB1 [PMID 12379646]; PFKFB1 [PMID 12379646]